MNXR207107: reaction in the MetaNetX namespace

Reaction: But-2-Enoyl-ACP + NADPH = Butyryl-ACP + NADP(+)
Not balanced or not checked.
Compounds:
- But-2-Enoyl-ACP (MNXM1563630; vmhM:HC01255), C4H5OS*, charge 0, SMILES [*]SC(=O)/C=C/C
- NADPH (MNXM738702; chebi:57783), C21H26N7O17P3, charge -4, SMILES NC(=O)C1=CN([C@@H]2O[C@H](COP(=O)([O-])OP(=O)([O-])OC[C@H]3O[C@@H](N4C=NC5=C4N=CN=C5N)[C@H](OP(=O)([O-])[O-])[C@@H]3O)[C@@H](O)[C@H]2O)C=CC1
- Butyryl-ACP (MNXM1563637; vmhM:HC01588), C4H7OS*, charge 0, SMILES [*]SC(=O)CCC
- NADP(+) (MNXM5; chebi:58349), C21H25N7O17P3, charge -3, SMILES NC(=O)C1=CC=C[N+]([C@@H]2O[C@H](COP(=O)([O-])OP(=O)([O-])OC[C@H]3O[C@@H](N4C=NC5=C4N=CN=C5N)[C@H](OP(=O)([O-])[O-])[C@@H]3O)[C@@H](O)[C@H]2O)=C1

The same reaction in each source database:
- VMH r0682: Nicotinamide adenine dinucleotide phosphate + Butyryl-ACP => h + Nicotinamide adenine dinucleotide phosphate - reduced + But-2-Enoyl-ACP
